Ortholog: CUB domain-containing protein 1
KEGG ortholog K06732
Symbol: CDCP1, CD318

Functional classification
KEGG Orthology (KO) > Brite Hierarchies > Protein families: signaling and cellular processes > CD molecules
CD molecules > Proteins

Genes in model organisms
Homo sapiens (human): CDCP1
Mus musculus (house mouse): Cdcp1
Rattus norvegicus (rat): Cdcp1
Danio rerio (zebrafish): cdcp1a, cdcp1b

References
Scherl-Mostageer M et al. Identification of a novel gene, CDCP1, overexpressed in human colorectal cancer. Oncogene 20:4402-8 (2001) doi:10.1038/sj.onc.1204566
